CIN85 homotetramer complex (SH3 domain-containing kinase-binding protein 1, SH3KBP1, UniProt Q96B97)

Organism: Homo sapiens

Function:
Adapter protein involved in regulating diverse signal transduction pathways. Involved in the regulation of endocytosis and lysosomal degradation of ligand-induced receptor tyrosine kinases, including EGFR and MET/hepatocyte growth factor receptor, through a association with CBL and endophilins. The association with CBL, and thus the receptor internalization, may inhibited by an interaction with PDCD6IP and/or SPRY2. Involved in regulation of ligand-dependent endocytosis of the IgE receptor. Attenuates phosphatidylinositol 3-kinase activity by interaction with its regulatory subunit (By similarity). May be involved in regulation of cell adhesion; promotes the interaction between TTK2B and PDCD6IP. May be involved in the regulation of cellular stress response via the MAPK pathways through its interaction with MAP3K4. Is involved in modulation of tumor necrosis factor mediated apoptosis. Plays a role in the regulation of cell morphology and cytoskeletal organization. Required in the control of cell shape and migration.